KRTAP5-5 (Homo sapiens): relations recorded in Comparative Toxicogenomics Database

KRTAP5-5 is affected by Lactic Acid [PMID 30851411]; Resveratrol [PMID 23557933]; benzo[a]pyrene [PMID 27901495].